# Ptk2b (PTK2 protein tyrosine kinase 2 beta)

Organism: Mus musculus
Source: PhosphoSitePlus regulatory sites

Modified sites with a known effect (1):
- Y402 phosphorylation: CSIESDIyAEIPDET | function: molecular association, regulation; phosphorylation; enzymatic activity, induced | process: carcinogenesis, induced; apoptosis, induced; cell adhesion, induced; transcription, altered; neural plasticity; cell growth, induced; cytoskeletal reorganization; cell adhesion, altered | protein binding: DYN1 (induced); Src (induced); Src iso1 (induced) | PMID 11149930; 12514172; 14739300; 16901726; 17581824; 19380485; 34529077; 35536885; 36038818

Protein type: EC 2.7.10.2; KINASE; Kinase, protein; Nuclear receptor co-regulator; Protein kinase, TK; Protein kinase, tyrosine (non-receptor)
UniProt: Q9QVP9
